# EIIA

Organism: Staphylococcus aureus
Source: iPTMnet
Note: the organism is that of the substrates

Substrates (phosphorylation sites) (1):
- lacE: C474 (UniProt); PMID 7737179
